Phospholipid metabolism in Bordetella parapertussis (strain 12822 / ATCC BAA-587 / NCTC 13253)

Class: Lipid metabolism

Member: Phosphate acyltransferase, gene plsX (BPP3308), UniProt Q7W5I3, EC 2.3.1.274
  a fatty acyl-[ACP] + phosphate = an acyl phosphate + holo-[ACP] [RHEA:42292]
  Location: Cytoplasm
  Function: Catalyzes the reversible formation of acyl-phosphate (acyl-PO(4)) from acyl-[acyl-carrier-protein] (acyl-ACP). This enzyme utilizes acyl-ACP as fatty acyl donor, but not acyl-CoA.
  Evidence for the pathway: by sequence model
Member: Glycerol-3-phosphate acyltransferase, gene plsY (BPP3058), UniProt Q7W669, EC 2.3.1.275
  an acyl phosphate + sn-glycerol 3-phosphate = a 1-acyl-sn-glycero-3-phosphate + phosphate [RHEA:34075]
  Location: Cell inner membrane; Multi-pass membrane protein
  Function: Catalyzes the transfer of an acyl group from acyl-phosphate (acyl-PO(4)) to glycerol-3-phosphate (G3P) to form lysophosphatidic acid (LPA). This enzyme utilizes acyl-phosphate as fatty acyl donor, but not acyl-CoA or acyl-ACP.
  Evidence for the pathway: by sequence model
